Reaction: FMN (MNXM1364147) + glyoxylate (MNXM69) + sulfite (MNXM726339) + H2O (WATER) = Flavin mononucleotide reduced (MNXM162674) + sulfoacetate (MNXM1949) + O2 (MNXM735438)
Not balanced or not checked.
Compounds:
- FMN (MNXM1364147; chebi:17621), C17H21N4O9P, charge 0, SMILES CC1=C(C)C=C2C(=C1)N=C1C(=O)NC(=O)N=C1N2C[C@H](O)[C@H](O)[C@H](O)COP(=O)(O)O
- glyoxylate (MNXM69; chebi:36655), C2HO3, charge -1, SMILES O=CC(=O)[O-]
- sulfite (MNXM726339; chebi:17359), O3S, charge -2, SMILES O=S([O-])[O-]
- H2O (WATER; mnx:WATER), H2O, charge 0, SMILES [H]O[H]
- Flavin mononucleotide reduced (MNXM162674; biggM:fmnRD)
- sulfoacetate (MNXM1949; chebi:58824), C2H2O5S, charge -2, SMILES O=C([O-])CS(=O)(=O)[O-]
- O2 (MNXM735438; chebi:15379), O2, charge 0, SMILES O=O

The same reaction in each source database:
- BiGG: FMN C17H19N4O9P + Glyoxylate + H+ + H2O H2O + Sulfite = O2 O2 + Flavin mononucleotide reduced C17H21N4O9P + Sulfoacetate C2H2O5S

Names: FMN dependent monooxygenase sulfoacetate

Source identifiers: BiGG FDMO5_1
MetaNetX MNXR99494
